Organism: Vibrio vulnificus (strain CMCP6)

Sub-pathway: N-formimidoyl-L-glutamate from L-histidine
Step 1 of 3: Histidine ammonia-lyase, gene hutH (VV1_2389), UniProt Q8DA21, EC 4.3.1.3
  L-histidine = trans-urocanate + NH4(+) [RHEA:21232]
  Location: Cytoplasm
  Evidence for the pathway: by sequence model
Step 2 of 3: Urocanate hydratase, gene hutU (VV1_2390), UniProt Q8DA20, EC 4.2.1.49
  4-imidazolone-5-propanoate = trans-urocanate + H2O [RHEA:13101]
  Cofactors: NAD(+)
  Location: Cytoplasm
  Evidence for the pathway: by sequence model
Step 3 of 3: Imidazolonepropionase, gene hutI (VV1_2392), UniProt Q8DA18, EC 3.5.2.7
  4-imidazolone-5-propanoate + H2O = N-formimidoyl-L-glutamate [RHEA:23660]
  Cofactors: Zn(2+), Fe(3+)
  Location: Cytoplasm
  Evidence for the pathway: by sequence model

Sub-pathway: L-glutamate from N-formimidoyl-L-glutamate (hydrolase route)
Step 1 of 1: Formimidoylglutamase, gene hutG (VV1_2391), UniProt Q8DA19, EC 3.5.3.8
  N-formimidoyl-L-glutamate + H2O = formamide + L-glutamate [RHEA:22492]
  Cofactors: Mn(2+)
  Evidence for the pathway: by sequence model

Pathway: L-histidine degradation into L-glutamate (amino-acid degradation) in Vibrio vulnificus (strain CMCP6).
